Enzyme: viomycin kinase
EC 2.7.1.103
Class: Transferases > Transferring phosphorus-containing groups > Phosphotransferases with an alcohol group as acceptor
Systematic name: ATP:viomycin O-phosphotransferase
Also called: viomycin phosphotransferase; capreomycin phosphotransferase

[Reaction]
  ATP + viomycin = ADP + O-phosphoviomycin

[Reactions in KEGG]
  ATP + Viomycin <=> ADP + O-Phosphoviomycin (R03607)

[Substrates]
  ATP; viomycin

[Products]
  ADP; O-phosphoviomycin

[Comment]
  Acts also on capreomycins. A serine residue in the peptide antibiotics acts as phosphate-acceptor.

[History]
  EC 2.7.1.103 created 1983

[References]
  Skinner RH and Cundliffe E. Resistance to the antibiotics viomycin and capreomycin in the Streptomyces species which produce them. J Gen Microbiol 120:95-104 (1980) PMID:6163840
